A compound

[Properties]
- Formula: C33H56N7O18P3S
- Exact mass: 963.2615
- Mol weight: 963.82

[Reactions]
- (S)-3-Hydroxydodecanoyl-CoA + NAD+ <=> this compound + NADH + H+ (R04741, EC 1.1.1.211, 1.1.1.35)
- Decanoyl-CoA + Acetyl-CoA <=> CoA + this compound (R04742, EC 2.3.1.16)

[Pathways]
- Fatty acid elongation (map00062)
- Fatty acid degradation (map00071)
- Metabolic pathways (map01100)
- Fatty acid metabolism (map01212)

[Modules]
- Fatty acid elongation in mitochondria (M00085)
- beta-Oxidation (M00087)

[Classification]
- Lipids > FA  Fatty acyls > FA07 Fatty esters > FA0705 Fatty acyl CoAs

The compound described above: 3-Oxododecanoyl-CoA
KEGG compound C05263

[Cross-references]
- PubChem: 7650
- ChEBI: 27868
- LIPIDMAPS: LMFA07050013
- J-GLOBAL: J2.755.092D
